cGMP-binding
Organism: Homo sapiens
Source: UniProt keyword, keyword

Members (12):
1. CNGA1, CNGA2, CNGA3, CNGA4, CNGB1, CNGB3, PDE10A, PDE2A, PDE5A, PDE6C, PRKG1, PRKG2